AMP biosynthesis via salvage pathway in Halothermothrix orenii (strain H 168 / OCM 544 / DSM 9562)

Class: Purine metabolism

Sub-pathway: AMP from adenine
Step 1 of 1: Adenine phosphoribosyltransferase, gene apt (Hore_12200), UniProt B8CXF1, EC 2.4.2.7
  AMP + diphosphate = 5-phospho-alpha-D-ribose 1-diphosphate + adenine [RHEA:16609]
  Location: Cytoplasm
  Evidence for the pathway: by sequence model
